Regulation of key cancer stem cell signaling pathways by epigenetic mechanisms
Epigenetics in cancer stem cells. Tan Boon Toh, et al. Mol Cancer. 2017;16:29. PMC5286794, Fig. 1

Regulation of key cancer stem cell signaling pathways by epigenetic mechanisms. Wnt/β-catenin signaling can be enhanced by decreased expression of the DKK1 inhibitor through promoter hypermethylation and increased H3K27me3 and decreased H3K16 acetylation marks. Notch signaling target genes such as Hes1 and Hes5 can be activated by inhibition of H3K27 inhibitory methylation mark at their promoter region by STRAP. Hedgehog signaling pathway can be activated in CSCs epigenetically by Shh promoter hypomethylation and increase HDAC1 expression. Epigenetic deregulation of CSC-related signaling pathways allows cancer cells to acquire self-renewal ability and drug resistance properties

Automatic matches of the figure's words to Homo sapiens gene names (unchecked): LRP6, LRP5, APC, CTNNB1, HDAC1, DKK1, EED, EZH2, STRAP, SUZ12, HES1
